3-methylsalicylate + NADH + O2 + 2 H(+) = 3-methylcatechol + CO2 + NAD(+) + H2O
Rhea reaction RHEA:80687

Left side:
- 3-methylsalicylate: CHEBI:231638; formula C8H7O3, charge -1; SMILES Cc1cccc(C(=O)[O-])c1O
- NADH [NADH(2−)]: CHEBI:57945; formula C21H27N7O14P2, charge -2; SMILES NC(=O)C1=CN([C@@H]2O[C@H](COP(=O)([O-])OP(=O)([O-])OC[C@H]3O[C@@H](n4cnc5c(N)ncnc54)[C@H](O)[C@@H]3O)[C@@H](O)[C@H]2O)C=CC1
- O2 [dioxygen]: CHEBI:15379; formula O2, charge 0; SMILES O=O
- 2 x H(+) [hydron]: CHEBI:15378; formula H, charge 1; SMILES [H+]
Right side:
- 3-methylcatechol: CHEBI:18404; formula C7H8O2, charge 0; SMILES Cc1cccc(O)c1O
- CO2 [carbon dioxide]: CHEBI:16526; formula CO2, charge 0; SMILES O=C=O
- NAD(+) [NAD(1−)]: CHEBI:57540; formula C21H26N7O14P2, charge -1; SMILES NC(=O)c1ccc[n+]([C@@H]2O[C@H](COP(=O)([O-])OP(=O)([O-])OC[C@H]3O[C@@H](n4cnc5c(N)ncnc54)[C@H](O)[C@@H]3O)[C@@H](O)[C@H]2O)c1
- H2O [water]: CHEBI:15377; formula H2O, charge 0; SMILES O
Reaction SMILES (left to right): CC1=C(O)C(C(=O)[O-])=CC=C1.NC(=O)C1=CN([C@@H]2O[C@H](COP(=O)([O-])OP(=O)([O-])OC[C@H]3O[C@@H](N4C=NC5=C4N=CN=C5N)[C@H](O)[C@@H]3O)[C@@H](O)[C@H]2O)C=CC1.O=O.[H+].[H+]>>CC1=C(O)C(O)=CC=C1.O=C=O.NC(=O)C1=CC=C[N+]([C@@H]2O[C@H](COP(=O)([O-])OP(=O)([O-])OC[C@H]3O[C@@H](N4C=NC5=C4N=CN=C5N)[C@H](O)[C@@H]3O)[C@@H](O)[C@H]2O)=C1.[H]O[H]
Status: approved, chemically balanced.
Cross-references: KEGG R06915

Literature: PMID:17172348
